PLA2G6: innate immunity interactions
Curated in InnateDB. Organism: Homo sapiens.

ARF1 physically associates with PLA2G6 (physical association; PLA2G6 DNA). anti bait coimmunoprecipitation, epithelial cell, cervical cancer cell line, PMID 20881058
Arf1 physically associates with PLA2G6 (physical association; PLA2G6 DNA). anti bait coimmunoprecipitation, epithelial cell, cervical cancer cell line, PMID 20881058
SREBF1 directly interacts with PLA2G6 promoter (direct interaction; PLA2G6 DNA). electrophoretic mobility shift assay, PMID 15450207
SREBF2 directly interacts with PLA2G6 promoter (direct interaction; PLA2G6 DNA). electrophoretic mobility shift assay, PMID 15450207